Organism: Homo sapiens

Complexes listed under this subunit:
- CD4, [this subunit] [PDB; PDB:1q68]
- [this subunit] x2, PTPN22 x2 [PDB; PDB:3brh]
- p56([this subunit])-CAML complex: [this subunit], CAMLG [CORUM, Compleat; PMID 16111633]
- [this subunit] x2 [PDB; PDB:1lck, PDB:2ofv, PDB:8x2p, PDB:1fbz, PDB:2og8, PDB:1bhh, PDB:1cwe]

Subunit: LCK